Molybdopterin biosynthesis in Burkholderia cenocepacia (strain ATCC BAA-245 / DSM 16553 / LMG 16656 / NCTC 13227 / J2315 / CF5610) (Burkholderia cepacia (strain J2315))

Class: Cofactor biosynthesis

Member: Cyclic pyranopterin monophosphate synthase, gene moaC (BceJ2315_09520), UniProt B4EBZ2, EC 4.6.1.17
  (8S)-3',8-cyclo-7,8-dihydroguanosine 5'-triphosphate = cyclic pyranopterin phosphate + diphosphate [RHEA:49580]
  Evidence for the pathway: by sequence model
